MNXR168177: 23S rRNA pseudouridine(1911/1915/1917) synthase

Reaction: uridine(1911/1915/1917) in 23S rRNA = pseudouridine(1911/1915/1917) in 23S rRNA
Not balanced or not checked.
Compounds:
- uridine(1911/1915/1917) in 23S rRNA (MNXM1089901; rheaG:10097)
- pseudouridine(1911/1915/1917) in 23S rRNA (MNXM1089902; rheaG:10098)
EC numbers: 5.4.99.23 (23S rRNA pseudouridine(1911/1915/1917) synthase)

The same reaction in each source database:
- Rhea 42524: uridine(1911/1915/1917) in 23S rRNA = pseudouridine(1911/1915/1917) in 23S rRNA
